# BirA regulon

Organism: Thermus aquaticus Y51MC23
Source: RegPrecise 3
Regulator type: Transcription factor
Regulation mode: repressor
Size: 1 genes in 1 operons
Method: comparative genomics reconstruction; positions are relative to the first gene's start codon

Regulated operons:
Operon bioY
  Site: CCGTCAACC-(15)-GGTTGACGA at -61 (score 9.4)
  bioY (TaqDRAFT_5371): Substrate-specific component BioY of biotin ECF transporter

Biological process: Biotin biosynthesis
Effector: Biotin
Regulator family: BirA
Regulator locus tag: TaqDRAFT_4729
Regulog: BirA - Deinococcus-Thermus
